Organism: Homo sapiens

Regulation collected from pathway and interaction resources:
1. HERC2 (E3 ubiquitin-protein ligase HERC2) inhibits [this gene product] [SIGNOR; PMID 22261722]
2. Binding partners, no direction known: DBNL [HINT, HPRD, IntAct; PMID 17353931, 33961781]

Intercellular roles and location: intracellular

Target: NEURL4
Identifier: Q96JN8
Protein name: Neuralized-like protein 4